Compound: 2-Dehydro-D-erythronate
KEGG compound C21617

Properties
  Formula: C4H6O5
  Exact mass: 134.0215
  Mol weight: 134.09

Reactions
  2-Dehydro-D-erythronate <=> 3-Dehydro-L-threonate (R11722, EC 5.3.1.35)

Cross-references
  PubChem: 340650281
